suicin 90-1330 biosynthetic gene cluster from Streptococcus suis (MIBiG BGC0001789)

Organism: Streptococcus suis (NCBI taxon 1307)
Biosynthetic class: ribosomal, RiPP
Locus: KU867866.1
Annotation: completeness unknown, quality questionable.

Compounds
- suicin 90-1330

Genes, in cluster order
- sslP (AOT85873.1): protease. predicted role: biosynthetic, additional; domains Peptidase_S8
- sslR (AOT85874.1): response regulator. predicted role: regulatory
- sslK (AOT85875.1): sensor histidine kinase. predicted role: regulatory
- sslF (AOT85876.1): immunity protein. predicted role: transport
- sslE (AOT85877.1): immunity protein
- sslG (AOT85878.1): immunity protein
- sslA (AOT85868.1): suicin 90-1330 precursor. predicted role: biosynthetic, additional; domains TIGR03731, mature_a
- sslB (AOT85869.1): dehydratase. predicted role: biosynthetic; domains Lant_dehydr_N, Lanthipeptide_LanB_RRE, Lant_dehydr_C
- sslT (AOT85870.1): ABC transporter. predicted role: transport
- sslC (AOT85871.1): cyclase. predicted role: biosynthetic; domains LANC_like
- sslI (AOT85872.1): immunity protein

References: PMID 24973067